Automatic matches of the figure's words to Homo sapiens gene names (unchecked): HMGB1, TLR7, MYD88, TLR3

Caption: A schematic illustration of the correlation in mechanisms among detected parameters. Immune recognition of siRNA is via TLR pathway that mainly includes TLR3 (adaptor TRIF) and TLR7 (adaptor MyD88), as well as non-TLR pathway that involves PKR activation. NF-κB and c-Jun are located in convergent points of different signaling pathways and mediate interferons and inflammatory cytokines production. HMGB1 is released by apoptotic or necrotic cells, recognized by TLR2/4 or RAGE and associated with inflammatory responses.
Paper: Innate immunity activation involved in unprotected porcine auto-transplant kidneys preserved by naked caspase-3 siRNA. Cheng Yang, et al. J Transl Med. 2013;11:210-210. PMC3847504, Figure 5
Pathway figure: Schematic illustration of the correlation in mechanisms among detected parameters
